Casein kinase I isoform epsilon (CSNK1E, UniProt P49674)

Organism: Homo sapiens
EC: 2.7.11.1

Function
Casein kinases are operationally defined by their preferential utilization of acidic proteins such as caseins as substrates. Can phosphorylate a large number of proteins. Participates in Wnt signaling. Phosphorylates DVL1 and DVL2. Central component of the circadian clock. In balance with PP1, determines the circadian period length, through the regulation of the speed and rhythmicity of PER1 and PER2 phosphorylation. Controls PER1 and PER2 nuclear transport and degradation. Inhibits cytokine-induced granuloytic differentiation.

Regulation
[Casein kinase I isoform epsilon:Phosphate] activates (+) [Period circadian protein homolog 1:Phosphate]